gsdf (ZFIN:ZDB-GENE-101029-3)
GO-CAM causal activity model. Organism: Danio rerio.

Annotated activities:
- gsdf acts causally upstream of or within oocyte maturation [PMID 28856758]